USP5 deubiquitnation of YTHDF1 after activation by insulin-MTOR axis (Human)
GO-CAM causal activity model. Organism: Homo sapiens.
Gene products: FBXW8, INS, MTOR, RBX1, USP5, YTHDF1

Activities in causal order:
1. ubiquitin-like ligase-substrate adaptor activity, enabled by FBXW8 [PMID 18498745]
   input: YTHDF1 [PMID 39900921]
   occurs in: cytoplasm [PMID 18498745]
   part of: ubiquitin-dependent protein catabolic process [PMID 18498745]
   provides input for step 2 (RBX1 ubiquitin protein ligase activity) [PMID 18498745]

2. ubiquitin protein ligase activity, enabled by RBX1 [PMID 11027288]
   input: YTHDF1 [PMID 39900921]
   occurs in: cytoplasm [PMID 27708159]
   part of: ubiquitin-dependent protein catabolic process [PMID 17636018]
   directly negatively regulates (-) step 6 (YTHDF1 N6-methyladenosine-containing RNA reader activity) [PMID 11027288]
   provides input for step 5 (USP5 deubiquitinase activity) [PMID 11027288]

3. hormone activity, enabled by INS [PMID 14986111]
   occurs in: extracellular region [PMID 9667398]
   part of: insulin receptor signaling pathway [PMID 15792832]
   indirectly positively regulates (+) step 4 (MTOR protein serine/threonine kinase activity) [PMID 14986111]

4. protein serine/threonine kinase activity, enabled by MTOR [PMID 12087098]
   input: USP5 [PMID 39900921]
   occurs in: cytoplasm [PMID 11853878]
   part of: TORC1 signaling [PMID 12087098]
   directly positively regulates (+) step 5 (USP5 deubiquitinase activity) [PMID 12087098]

5. deubiquitinase activity, enabled by USP5 [PMID 39761299]
   input: YTHDF1 [PMID 39900921]
   occurs in: cytoplasm [PMID 37208329]
   part of: negative regulation of ubiquitin-dependent protein catabolic process [PMID 39032648]
   directly positively regulates (+) step 6 (YTHDF1 N6-methyladenosine-containing RNA reader activity) [PMID 39761299]

6. N6-methyladenosine-containing RNA reader activity, enabled by YTHDF1 [PMID 24284625]
   occurs in: cytoplasm [PMID 32492408]
   part of: positive regulation of translation [PMID 28106072]